MNXR111728: R08150

Reaction: (10S)-Juvenile hormone III diol + H2O = (10S)-Juvenile hormone III acid diol + methanol
Mass and charge balanced.
Compounds:
- (10S)-Juvenile hormone III diol (MNXM5354; chebi:80537), C16H28O4, charge 0, SMILES COC(=O)/C=C(\C)CC/C=C(\C)CC[C@H](O)C(C)(C)O
- H2O (WATER; mnx:WATER), H2O, charge 0, SMILES [H]O[H]
- (10S)-Juvenile hormone III acid diol (MNXM6495; chebi:80538), C15H26O4, charge 0, SMILES C/C(=C\C(=O)O)CC/C=C(\C)CC[C@H](O)C(C)(C)O
- methanol (MNXM729799; chebi:17790), CH4O, charge 0, SMILES [H]OC([H])([H])[H]
EC numbers: 3.1.1.59 (juvenile-hormone esterase)

The same reaction in each source database:
- KEGG R08150: (10S)-Juvenile hormone III diol + H2O <=> (10S)-Juvenile hormone III acid diol + Methanol
- ModelSEED rxn11536 (R08150): H2O + (10S)-Juvenile hormone III diol = H+ + Methanol + (10S)-Juvenile hormone III acid diol
